Pathway figure: Subnetworks identified from (a) Loi et al
Paper: Identifying protein interaction subnetworks by a bagging Markov random field-based method. Li Chen, et al. Nucleic Acids Res. 2013 Jan;41(2):e42-e42. PMC3553975, Figure 8
Automatic matches of the figure's words to Homo sapiens gene names (unchecked): MAPK1, MAPK8, GRB2, GRB10, MAPK8IP2, STAT5B, ELK1, PPARG, STAMBP, BCL6, FOS, NCOR2, JUN, DNTTIP2, RXRG, RUNX1, TDG

Caption: Subnetworks identified from (a) Loi et al. (2008) and (b) Symmans et al. (2010). Subnetworks are merged if more than two genes are common. Node shape indicates the seed gene (hexagon) or non-seed gene (ellipse). Node color indicates the fold change between ‘early recurrence’ and ‘late recurrence’ groups. Red represents overexpressed in ‘early recurrence’ group and green reflects overexpressed in ‘late recurrence’ group. Enriched pathways and GO functional annotations are: (a) EGF signalling pathway: P = 3.35 e-11; MAPKinase signalling pathway: P = 7.00 e-08; ErbB signalling pathway: P = 7.00 e-08. (b) MAPKinase signalling pathway: P = 7.00 e-08; ErbB signalling pathway: P = 7.00 e-08; EGF signalling pathway: P = 1.84 e-04.
